MNXR190864: Cytidine facilated transport in cytosol

Reaction: cytidine (MNXM1363925) [side 1] = cytidine (MNXM1363925) [side 2]
Mass and charge balanced. Transport between compartments.
Compounds:
- cytidine (MNXM1363925; chebi:17562), C9H13N3O5, charge 0, SMILES NC1=NC(=O)N([C@@H]2O[C@H](CO)[C@@H](O)[C@H]2O)C=C1

The same reaction in each source database:
- BiGG CYTDt (Cytidine facilated transport in cytosol): Cytidine [cytosol] = Cytidine [extracellular]
- BiGG CYTDtex (Cytidine transport via diffusion (extracellular to periplasm)): Cytidine [periplasm] = Cytidine [extracellular]
- BiGG CYTDtl (Cytidine facilated transport from lysosome): Cytidine [cytosol] = Cytidine [lysosome]
- BiGG CYTDtm (Cytidine facilated transport in mitochondria): Cytidine [mitochondrion] = Cytidine [cytosol]
- BiGG CYTDtn (Cytidine transport in nucleus): Cytidine [nucleus] = Cytidine [cytosol]
- BiGG EX_cytd_e (Cytidine exchange): Cytidine [model boundary] = Cytidine [extracellular]
- Rhea 75367: cytidine(in) = cytidine(out)
- SABIO-RK 14417: Cytidine [inside] <=> Cytidine [outside]
- ModelSEED rxn08290 (cytidine transport via diffusion (extracellular to periplasm); CYTDtex; EX_cytd_e; L-cystine transport via proton symport; cytidine transport via diffusion): Cytidine [inside] = Cytidine [outside]
- ModelSEED rxn10997 (TRANS-RXNAVI-26458.ce.brachyexp.CYTIDINE_CYTIDINE; EX_cytd_e; L-cystine transport via proton symport; cytidine transport via diffusion): Cytidine [outside] = Cytidine [inside]
- ModelSEED rxn13338 (L-cystine transport via proton symport (vacuolar); EX_cytd_e; L-cystine transport via proton symport; LCYSTintv; cytidine transport via diffusion): Cytidine [inside] = Cytidine [outside]
- VMH CYTDt: Cytidine [extracellular] => Cytidine [cytosol]
- VMH CYTDtex: Cytidine [extracellular] => Cytidine [periplasm]
- VMH CYTDtl: Cytidine [lysosome] => Cytidine [cytosol]
- VMH CYTDtm: Cytidine [cytosol] => Cytidine [mitochondrion]
- VMH CYTDtn: Cytidine [cytosol] => Cytidine [nucleus]
